# 6-phosphofructokinase, M2L2 heterotetramer
Organism: Homo sapiens
Complex Portal accession: CPX-2001
Also called: PFK-M2L2; 6-phosphofructokinase; phosphofructokinase; phosphohexokinase; 6PF-1-K; Pfk-1; PFK
Assembly: Heterotetramer

Catalyzes the phosphorylation of fructose 6-phosphate to fructose 1,6-bisphosphate in the presence of MgATP, the first irreversible step for glycolysis. Present in the erythrocyte.

Gene Ontology: 6-phosphofructokinase complex (GO:0005945); 6-phosphofructokinase activity (GO:0003872); glycolytic process (GO:0006096)

Components:
- PFKM (ATP-dependent 6-phosphofructokinase, muscle type, UniProt P08237), 2 copies
- PFKL (ATP-dependent 6-phosphofructokinase, liver type, UniProt P17858), 2 copies

EC: 2.7.1.11
Reactome: R-HSA-70463
Evidence: physical interaction evidence used in manual assertion (ECO:0000353); intact:EBI-514812
References: PMID 11949936